MNXR138518: 2-hydroxy-6-ketonona-2,4-dienedioic acid hydrolase

Reaction: 2-hydroxy-6-oxonona-2,4-dienedioic acid (MNXM1107974) + H2O (WATER) = 2 H(+) (MNXM1) + succinate (MNXM25) + 2-hydroxypenta-2,4-dienoic acid (MNXM733877)
Mass and charge balanced.
Compounds:
- 2-hydroxy-6-oxonona-2,4-dienedioic acid (MNXM1107974; chebi:17367), C9H10O6, charge 0, SMILES O=C(O)CCC(=O)C=CC=C(O)C(=O)O
- H2O (WATER; mnx:WATER), H2O, charge 0, SMILES [H]O[H]
- H(+) (MNXM1; mnx:PROTON), H, charge 1, SMILES [H+]
- succinate (MNXM25; chebi:30031), C4H4O4, charge -2, SMILES O=C([O-])CCC(=O)[O-]
- 2-hydroxypenta-2,4-dienoic acid (MNXM733877; chebi:18355), C5H6O3, charge 0, SMILES C=CC=C(O)C(=O)O
EC numbers: 3.7.1.14 (2-hydroxy-6-oxonona-2,4-dienedioate hydrolase)

The same reaction in each source database:
- BiGG HKNDDH (2-hydroxy-6-ketonona-2,4-dienedioic acid hydrolase): H+ + 2-Oxopent-4-enoate + Succinate = H2O H2O + 2-Hydroxy-6-oxonona-2,4-diene-1,9-dioate
- BiGG HKNDDH_1 (2-hydroxy-6-ketonona-2,4-dienedioic acid hydrolase): 2 H+ + 2-Oxopent-4-enoate + Succinate = H2O H2O + 2-Hydroxy-6-oxonona-2,4-diene-1,9-dioate
- VMH HKNDDH: Water + 2-Hydroxy-6-oxonona-2,4-diene-1,9-dioate => h + Succinate + 2-Oxopent-4-enoate
